Automatic matches of the figure's words to Homo sapiens gene names (unchecked): BARD1, SET, ERBB4, MYC

Paper: PMC9107748
Pathway figure: Transcriptome profiling and proteomic validation reveals targets of the androgen receptor signaling in the BT-474 breast cancer cell line
